3-Vinylcatechol + Oxygen <=> 2-Hydroxy-6-oxoocta-2,4,7-trienoate
KEGG reaction R05404

[Equation]
3-Vinylcatechol + Oxygen <=> 2-Hydroxy-6-oxoocta-2,4,7-trienoate

[Compounds]
* Oxygen (C00007, O2)
* 3-Vinylcatechol (C07085, C8H8O2)
* 2-Hydroxy-6-oxoocta-2,4,7-trienoate (C07087, C8H8O4)

[Substrate-product pairs]
* 3-Vinylcatechol / 2-Hydroxy-6-oxoocta-2,4,7-trienoate (RC01364)

[Pathways]
* Styrene degradation (map00643)
* Metabolic pathways (map01100)
* Microbial metabolism in diverse environments (map01120)
* Degradation of aromatic compounds (map01220)

[Enzymes]
* catechol 2,3-dioxygenase (EC 1.13.11.2)

[Orthologs]
* catechol 2,3-dioxygenase (dmpB, xylE, K00446)
* catechol 2,3-dioxygenase (catE, K07104)
